# ESCRT-III complex
Organism: Saccharomyces cerevisiae S288C
Complex Portal accession: CPX-1624
Also called: ESCRT III complex; ESCRT3 complex; Endosomal sorting complex required for transport-III complex; ESCRT-3 complex

A membrane fission complex that is part of the ESCRT machinery of ESCRT-0 (CPX-1622), -I (CPX-940), -II (CPX-1623), -III (this complex) and -IV (VPS4 complex, CPX-334). It is involved in multiple membrane fission processes: a) the final step of cell organelle fusion processes such as the biogenesis of intraluminal vesicles (ILV) in multivesicular bodies (MVB, a type of late endosomes), fusion of autophagosomes with MVB or lysosomes and amphisomes or MVB with lysosomes, thereby playing a crucial role in processes like autophagy and downregulation of cell-surface receptors, b) polarity, c) migration, d) miRNA activity, e) mRNA transport, f) repair of plasma membrane wounds, g) the final scission of cytokineses, h) nuclear envelope sealing by annular fusion, i) nuclear pore complex (NPC) surveillance and j) extraction of defective NPCs. ESCRT-III assembles into a highly ordered filament-like hetero-oligomer, which may spatially restrict membrane-curvature-inducing factors to initiate budding away from the cytoplasm. VPS20 nucleates the homo-oligomerization of SNF7 that is capped by VPS24. VPS24 recruits VPS2, initiates VPS4-dependent ESCRT-III dissasembly and binds phosphatidylinositol 3,5-diphosphate.

Properties: All four ESCRT-III subunits are predicted to share a common domain architecture of four α helices bundled into an N-terminal core domain, followed by an unstructured C-terminal region. The complex architecture relies primarily interactions between its subunits and the endosome. SNF7, VPS24, and VPS2 coassemble into membrane-deforming helices by directly modulating the three-dimensional architecture of SNF7 filaments.

Gene Ontology: ESCRT III complex (GO:0000815); ubiquitin-dependent protein catabolic process via the multivesicular body sorting pathway (GO:0043162)

Components:
1. VPS24 (Vacuolar protein-sorting-associated protein 24, UniProt P36095)
2. DID4 (DOA4-independent degradation protein 4, UniProt P36108)
3. SNF7 (Vacuolar-sorting protein SNF7, UniProt P39929)
4. VPS20 (Vacuolar protein sorting-associated protein 20, UniProt Q04272)

Evidence: biological system reconstruction evidence based on inference from background scientific knowledge used in manual assertion (ECO:0005547)
References: PMID 17450176